Fulvestrant
Cavia porcellus, Comparative Toxicogenomics Database, MeSH D000077267

Interactions in context:
- Fulvestrant inhibits the reaction [ginsenoside Re results in increased phosphorylation of AKT1 protein] (PMID 16985185)
- Fulvestrant inhibits the reaction [[Cycloheximide co-treated with Estradiol] results in increased expression of FOS mRNA] (PMID 1505453)

Effects on cell and tissue processes:
- Fulvestrant inhibits the reaction [ginsenoside Re results in increased positive regulation of delayed rectifier potassium channel activity], in Heart Ventricles, Myocytes, Cardiac (PMID 16985185)
